Zap70: innate immunity interactions
Curated in InnateDB. Organism: Mus musculus.

- Crk interacts with Zap70 (physical association). anti bait coimmunoprecipitation, thymocyte, PMID 21037577
- Pik3cg physically interacts with Zap70 (physical interaction). coimmunoprecipitation, T cell, spleen, lymph node, PMID 17998387
- Zap70 physically interacts with Cd247 (physical interaction). affinity chromatography technology, monocyte, spleen, PMID 15143214
- Zap70 physically interacts with Cd8a (physical interaction). coimmunoprecipitation, T cell, hybridoma cell line, PMID 15143214
- Zap70 physically interacts with Irak4 (physical interaction). anti tag coimmunoprecipitation, T cell, T-lymphocyte cell line, PMID 16574867
- Zap70 physically interacts with Lck (physical interaction). coimmunoprecipitation, thymocyte, PMID 16501569
- Zap70 physically interacts with NFAM1 (physical interaction). affinity chromatography technology, monocyte, spleen, PMID 15143214
- Zap70 physically interacts with Nfam1 (physical interaction). affinity chromatography technology, monocyte, spleen, PMID 15143214